Organism: Hyphomicrobium methylovorum

Sub-pathway: glycine from L-serine
Step 1 of 1: Serine hydroxymethyltransferase, gene glyA, UniProt P34895, EC 2.1.2.1
  (6R)-5,10-methylene-5,6,7,8-tetrahydrofolate + glycine + H2O = (6S)-5,6,7,8-tetrahydrofolate + L-serine [RHEA:15481]
  Cofactors: pyridoxal 5'-phosphate
  Location: Cytoplasm
  Function: Catalyzes the reversible interconversion of serine and glycine with tetrahydrofolate (THF) serving as the one-carbon carrier. This reaction serves as the major source of one-carbon groups required for the biosynthesis of purines, thymidylate, methionine, and other important biomolecules. Also exhibits THF-independent aldolase activity toward beta-hydroxyamino acids, producing glycine and aldehydes, via a retro-aldol mechanism.
  Evidence for the pathway: by sequence model

Pathway: glycine biosynthesis (amino-acid biosynthesis) in Hyphomicrobium methylovorum.
